Relations of Homo sapiens alpha-L-Fuc-(1->2)-beta-D-Gal-(1->4)-[alpha-L-Fuc-(1->3)]-beta-D-GlcNAc-(1->3)-beta-D-Gal-(1->4)-beta-D-Glc-(1->1')-Cer in Recon X, through Pathway Commons
The pairs below are inferred automatically from reactions and complexes. Any citations are for those, not for the pair itself.

alpha-L-Fuc-(1->2)-beta-D-Gal-(1->4)-[alpha-L-Fuc-(1->3)]-beta-D-GlcNAc-(1->3)-beta-D-Gal-(1->4)-beta-D-Glc-(1->1')-Cer is produced from GDP-L-fucose(2-) [PMID 10386598]; alpha-L-Fuc-(1->2)-beta-D-Gal-(1->4)-beta-D-GlcNAc-(1->3)-beta-D-Gal-(1->4)-beta-D-Glc-(1->1')-Cer [PMID 10386598].